Organism: Bos taurus
Type: enzyme
General function: Lipid transport and metabolism

Associated metabolites:
FAD

Protein: Acyl-Coenzyme A dehydrogenase family, member 9 (gene ACAD9, UniProt A5D974, BMDBP00887)